Pou2f3 (MGI:MGI:102565)
Organism: Mus musculus
Type: Gene Ontology causal activity model

Annotated activities:
- Pou2f3 has DNA binding [PMID 7682011]
- Pou2f3 has identical protein binding; input Pou2f3 [PMID 7682011]
- Pou2f3 acts causally upstream of or within positive regulation of transcription by RNA polymerase II [PMID 7682011]
- Pou2f3 acts causally upstream of or within epidermis development (results in development of epidermis) [PMID 9242494]
- Pou2f3 acts causally upstream of or within keratinocyte differentiation (occurs in epidermis; results in acquisition of features of keratinocyte) [PMID 9242494]
- Pou2f3 acts causally upstream of or within wound healing (occurs in epidermis) [PMID 9242494]
- Pou2f3 has sequence-specific DNA binding [GO_REF:0000008]
Other statements:
- Pou2f3 (located in nucleus) [GO_REF:0000008]
- Pou2f3 (part of transcription regulator complex) [PMID 7682011]